Neuroimmune interactions and kidney disease
Neuroimmune interactions and kidney disease. Sho Hasegawa, et al. Kidney Res Clin Pract. 2019 Sep;38(3):282-294. PMC6727900, F2

Subdiaphragmatic vagotomy does not abolish renal protection, indicating that C1 neuron-mediated cholinergic anti-inflammatory pathway (CAP) activation does not occur via a parasympathetic route but via a sympathetic route. The mechanism of CAP activation via C1 neurons (sympathetic) might differ from that via vagus nerve stimulation (parasympathetic). The dotted lines are strongly suggested, though not conclusively proven, pathways.Ach, acetylcholine; α7nAChR, alpha 7 subunit of the nicotinic acetylcholine receptor; β2AR, β2 adrenergic receptor; DMV, dorsal motor nucleus of the vagus; NE, norepinephrine; SGN, sympathetic ganglionic neuron; SPGN, sympathetic preganglionic neuron; TNF-α, tumor necrosis factor alpha.

Text mining of the figure suggests these Homo sapiens genes: TNF, ADRB2, FGFR3, C1QA, C1R, C1S, C1QC, C1QB
